Socs1 (suppressor of cytokine signaling 1)
Mus musculus, UbiBrowser, known E3 ligase substrates

E3 family: SOCS_VHL_BC-box

Substrates (3):
- Irs1 (insulin receptor substrate 1): PMID 22199232
- Irs2 (insulin receptor substrate 2): PMID 22199232
- Rela (Rela proto-oncogene, NFKB subunit): PMID 22199232
